Complex: Exon junction complex
Organism: Homo sapiens
Source: CORUM
Purification: coimmunoprecipitation
Reference: PMID 1473001
The exon junction complex (EJC) is a protein complex that assembles near exon-exon junctions of mRNAs as a result of splicing. EJC proteins play important roles in postsplicing events including mRNA export, cytoplasmic localization, and nonsense-mediated decay.
Synonyms: EJC complex
Functions: RNA binding; nucleus; RNA catabolic process; RNA transport; RNA transmembrane transporter activity; nuclear transport

Subunits (8):
- DDX39B (DExD-box helicase 39B): Spliceosome RNA helicase DDX39B
- SRRM1 (serine and arginine repetitive matrix 1): Serine/arginine repetitive matrix protein 1
- MAGOH (mago homolog, exon junction complex subunit): Protein mago nashi homolog
- ALYREF (Aly/REF export factor): THO complex subunit 4
- RBM8A (RNA binding motif protein 8A): RNA-binding protein 8A
- UPF3B (UPF3B regulator of nonsense mediated mRNA decay): Regulator of nonsense transcripts 3B
- EIF4A3 (eukaryotic translation initiation factor 4A3): Eukaryotic initiation factor 4A-III
- RNPS1 (RNA binding protein with serine rich domain 1): RNA-binding protein with serine-rich domain 1
